Text mining of the figure suggests these Homo sapiens genes: GIP, IRS1, IRS4, IRS2, SLC2A4, PIK3CA, PIK3CG, PIK3R3, PIK3R4, PIK3CB, PIK3CD, PIK3R5, PIK3R6, AKT2, AKT3, AKT1, GYS1, GYS2, GSK3A, GSK3B, NFKB1, NFKB2, REL, RELA, RELB, IL18, TNF, BCL2

Caption: Mechanisms of action of proteins and peptides from selected articles focusing on T2DM. The ZeinH peptide acts by stimulating GLP-1, which signals increased insulin synthesis. The Aglycin, Vglycin and ILP peptides stimulate the IRS1 and IRS, which favors the serum glucose uptake cascade. In addition, ILP possibly acts by inhibiting the NF-κB signaling pathway. The GOPs peptide acts by inhibiting NF-κB, which is responsible for increasing inflammation signaling, and stimulates the expression of the BCL-2 family, which has anti-apoptotic activity.
Paper: Insulin-Like Proteins in Plant Sources: A Systematic Review. Izael S Costa, et al. Diabetes Metab Syndr Obes. 2020;13:3421-3431. PMC7533237, F2
Pathway figure: Action of proteins and peptides from selected articles focusing on T2DM
